MNXR131435: type I protein arginine methyltransferase

Reaction: S-adenosyl-L-homocysteine (MNXM1102167) + GRGGFGGRGGFRGGRGG-methyl-arginine (MNXM167872) = (S)-S-adenosyl-L-methionine (MNXM1363766) + GRGGFGGRGGFRGGRGG-NH2 (MNXM167873)
Not balanced or not checked.
Compounds:
- S-adenosyl-L-homocysteine (MNXM1102167; chebi:57856), C14H20N6O5S, charge 0, SMILES NC1=NC=NC2=C1N=CN2[C@@H]1O[C@H](CSCC[C@H]([NH3+])C(=O)[O-])[C@@H](O)[C@H]1O
- GRGGFGGRGGFRGGRGG-methyl-arginine (MNXM167872; sabiorkM:27897)
- (S)-S-adenosyl-L-methionine (MNXM1363766; chebi:142094), C15H23N6O5S, charge 1, SMILES C[S@@+](CC[C@H]([NH3+])C(=O)[O-])C[C@H]1O[C@@H](N2C=NC3=C2N=CN=C3N)[C@H](O)[C@@H]1O
- GRGGFGGRGGFRGGRGG-NH2 (MNXM167873; sabiorkM:27898)
EC numbers: 2.1.1.319 (type I protein arginine methyltransferase)

The same reaction in each source database:
- SABIO-RK 12676: S-Adenosyl-L-methionine + GRGGFGGRGGFRGGRGG-NH2 = S-Adenosyl-L-homocysteine + GRGGFGGRGGFRGGRGG-methyl-arginine
